Relations of Homo sapiens HNF1A-AS1 in Comparative Toxicogenomics Database, through Pathway Commons

HNF1A-AS1 is affected by 2,3,7,8-tetrachlorodibenzodioxine [PMID 26159488]; N,N-diethyl-m-toluamide [PMID 28991164]; N-Nitrosopyrrolidine [PMID 32234424]; aflatoxin B1 [PMID 22100608]; aldehyde [PMID 25014914]; benzo[a]pyrene [PMID 27901495, 32234424]; birabresib [PMID 35486664]; bisphenol A [PMID 31601247]; butanal [PMID 26079696]; dicrotophos [PMID 28302478]; endosulfan [PMID 26159488]; fipronil [PMID 28991164]; lead(0) [PMID 31636367]; pentanal [PMID 26079696]; propanal [PMID 26079696]; silicon dioxide [PMID 25895662]; sodium arsenite [PMID 29301061].